Dietary Sucrose (part 3 of 3)
Rattus norvegicus, Comparative Toxicogenomics Database, MeSH D019422

- [Dietary Fats co-treated with Dietary Sucrose] results in decreased expression of SIRT1 protein (PMID 22284404)
- Resveratrol inhibits the reaction [[Dietary Fats co-treated with Dietary Sucrose] results in decreased expression of SIRT1 mRNA] (PMID 22284404)
- Resveratrol inhibits the reaction [[Dietary Fats co-treated with Dietary Sucrose] results in decreased expression of SIRT1 protein] (PMID 22284404)
- [Copper co-treated with Dietary Sucrose] results in increased expression of SLC23A3 mRNA (PMID 26033743)
- [Copper co-treated with Dietary Sucrose] results in increased expression of SLC28A1 mRNA (PMID 26033743)
- [Dietary Fats co-treated with Dietary Sucrose] results in decreased expression of SLC2A4 mRNA (PMID 29056104)
- [Copper co-treated with Dietary Sucrose] results in increased expression of SLC38A8 mRNA (PMID 26033743)
- [Copper co-treated with Dietary Sucrose] results in increased expression of SLC45A2 mRNA (PMID 26033743)
- [Copper co-treated with Dietary Sucrose] results in increased expression of SLC46A2 mRNA (PMID 26033743)
- [Copper co-treated with Dietary Sucrose] results in increased expression of SLC6A2 mRNA (PMID 26033743)
- [Copper co-treated with Dietary Sucrose] results in increased expression of SLC6A5 mRNA (PMID 26033743)
- [Copper co-treated with Dietary Sucrose] results in increased expression of SLCO6D1 mRNA (PMID 26033743)
- [Copper co-treated with Dietary Sucrose] results in increased expression of SLIT2 mRNA (PMID 26033743)
- [Copper co-treated with Dietary Sucrose] results in increased expression of SMGC mRNA (PMID 26033743)
- [Copper co-treated with Dietary Sucrose] results in increased expression of SMPTB mRNA (PMID 26033743)
- [Copper deficiency co-treated with Dietary Sucrose] results in decreased activity of SOD1 protein (PMID 19539026)
- [Copper deficiency co-treated with Dietary Sucrose] results in decreased activity of SOD2 protein (PMID 19539026)
- [Copper co-treated with Dietary Sucrose] results in increased expression of SORCS3 mRNA (PMID 26033743)
- [Copper co-treated with Dietary Sucrose] results in increased expression of SOX12 mRNA (PMID 26033743)
- [Copper co-treated with Dietary Sucrose] results in increased expression of SPAG16 mRNA (PMID 26033743)
- [Copper co-treated with Dietary Sucrose] results in increased expression of SPATA32 mRNA (PMID 26033743)
- [Copper co-treated with Dietary Sucrose] results in increased expression of SPINK5 mRNA (PMID 26033743)
- [Copper co-treated with Dietary Sucrose] results in increased expression of SPIRE2 mRNA (PMID 26033743)
- [Copper co-treated with Dietary Sucrose] results in increased expression of SPMIP7 mRNA (PMID 26033743)
- [Copper co-treated with Dietary Sucrose] results in increased expression of SSTR5 mRNA (PMID 26033743)
- [Copper co-treated with Dietary Sucrose] results in increased expression of STAC mRNA (PMID 26033743)
- [Copper co-treated with Dietary Sucrose] results in increased expression of STEAP2 mRNA (PMID 26033743)
- [Copper co-treated with Dietary Sucrose] results in increased expression of STFA2L1 mRNA (PMID 26033743)
- [Copper co-treated with Dietary Sucrose] results in increased expression of STON1 mRNA (PMID 26033743)
- [Copper co-treated with Dietary Sucrose] results in increased expression of SYPL2 mRNA (PMID 26033743)
- [Copper co-treated with Dietary Sucrose] results in increased expression of SYT2 mRNA (PMID 26033743)
- [Copper co-treated with Dietary Sucrose] results in increased expression of T2 mRNA (PMID 26033743)
- [Copper co-treated with Dietary Sucrose] results in increased expression of TAAR4 mRNA (PMID 26033743)
- [Copper co-treated with Dietary Sucrose] results in increased expression of TAAR7B mRNA (PMID 26033743)
- [Copper co-treated with Dietary Sucrose] results in increased expression of TAS2R125 mRNA (PMID 26033743)
- [Copper co-treated with Dietary Sucrose] results in increased expression of TAS2R129 mRNA (PMID 26033743)
- [Copper co-treated with Dietary Sucrose] results in increased expression of TCTE1 mRNA (PMID 26033743)
- [Copper co-treated with Dietary Sucrose] results in increased expression of TECTB mRNA (PMID 26033743)
- [Copper co-treated with Dietary Sucrose] results in increased expression of TFF1 mRNA (PMID 26033743)
- [Copper co-treated with Dietary Sucrose] results in increased expression of TLL2 mRNA (PMID 26033743)
- [Copper co-treated with Dietary Sucrose] results in increased expression of TM4SF20 mRNA (PMID 26033743)
- [Copper co-treated with Dietary Sucrose] results in increased expression of TMEM104 mRNA (PMID 26033743)
- [Copper co-treated with Dietary Sucrose] results in increased expression of TMEM278 mRNA (PMID 26033743)
- [Dietary Sucrose co-treated with lard] results in increased expression of TNF mRNA (PMID 32581811)
- [Dietary Sucrose co-treated with lard] results in increased secretion of TNF protein (PMID 32581811)
- nuciferine inhibits the reaction [[Dietary Sucrose co-treated with lard] results in increased expression of TNF mRNA] (PMID 32581811)
- nuciferine inhibits the reaction [[Dietary Sucrose co-treated with lard] results in increased secretion of TNF protein] (PMID 32581811)
- [Copper co-treated with Dietary Sucrose] results in increased expression of TNFSF15 mRNA (PMID 26033743)
- [Copper co-treated with Dietary Sucrose] results in increased expression of TNNI3K mRNA (PMID 26033743)
- [Copper co-treated with Dietary Sucrose] results in increased expression of TPD52L3 mRNA (PMID 26033743)
- [Copper co-treated with Dietary Sucrose] results in increased expression of TPO mRNA (PMID 26033743)
- [Copper co-treated with Dietary Sucrose] results in increased expression of TRIM16 mRNA (PMID 26033743)
- [Copper co-treated with Dietary Sucrose] results in increased expression of TRIM29 mRNA (PMID 26033743)
- [Copper co-treated with Dietary Sucrose] results in increased expression of TRPM8 mRNA (PMID 26033743)
- [Copper co-treated with Dietary Sucrose] results in increased expression of TSPAN11 mRNA (PMID 26033743)
- [Copper co-treated with Dietary Sucrose] results in increased expression of TTC39D mRNA (PMID 26033743)
- [Copper co-treated with Dietary Sucrose] results in increased expression of UCK1 mRNA (PMID 26033743)
- [Dietary Sucrose co-treated with Dietary Fats] results in increased expression of UCP2 mRNA (PMID 23529981)
- [Dietary Fats co-treated with Dietary Sucrose] results in increased expression of UGT1A1 mRNA (PMID 17967931)
- [Dietary Fats co-treated with Dietary Sucrose] results in increased expression of UGT1A1 protein (PMID 17967931)
- 1,7-phenanthroline promotes the reaction [[Dietary Fats co-treated with Dietary Sucrose] results in increased expression of UGT1A6 protein] (PMID 17967931)
- [Dietary Fats co-treated with Dietary Sucrose] results in increased expression of UGT1A6 mRNA (PMID 17967931)
- [Dietary Fats co-treated with Dietary Sucrose] results in increased expression of UGT1A6 protein (PMID 17967931)
- [Dietary Fats co-treated with Dietary Sucrose] affects the expression of UGT1A7 mRNA (PMID 17967931)
- [Dietary Fats co-treated with Dietary Sucrose] affects the expression of UGT1A7 protein (PMID 17967931)
- [Dietary Fats co-treated with Dietary Sucrose] affects the expression of UGT2B1 mRNA (PMID 17967931)
- [Dietary Fats co-treated with Dietary Sucrose] affects the expression of UGT2B1 protein (PMID 17967931)
- [Copper co-treated with Dietary Sucrose] results in increased expression of UMOD mRNA (PMID 26033743)
- [Copper co-treated with Dietary Sucrose] results in increased expression of VOM1R21 mRNA (PMID 26033743)
- [Copper co-treated with Dietary Sucrose] results in increased expression of VOM1R76 mRNA (PMID 26033743)
- [Copper co-treated with Dietary Sucrose] results in increased expression of VOM2R51 mRNA (PMID 26033743)
- [Copper co-treated with Dietary Sucrose] results in increased expression of WDR88 mRNA (PMID 26033743)
- [Copper co-treated with Dietary Sucrose] results in increased expression of ZSWIM5 mRNA (PMID 26033743)

Effects on cell and tissue processes:
- [[Dietary Sucrose co-treated with lard] affects alpha-linolenic acid metabolic process] which results in decreased abundance of alpha-Linolenic Acid, in Serum (PMID 32581811)
- nuciferine inhibits the reaction [[[Dietary Sucrose co-treated with lard] affects alpha-linolenic acid metabolic process] which results in decreased abundance of alpha-Linolenic Acid], in Serum (PMID 32581811)
- [[Dietary Sucrose co-treated with lard] affects arginine metabolic process] which results in increased abundance of Arginine, in Serum (PMID 32581811)
- Dietary Sucrose results in increased cellular response to DNA damage stimulus, in Colon (PMID 12937889)
- [Dietary Fats co-treated with Dietary Sucrose] results in increased cellular senescence, in Aorta (PMID 22284404)
- Resveratrol inhibits the reaction [[Dietary Fats co-treated with Dietary Sucrose] results in increased cellular senescence], in Aorta (PMID 22284404)
- [Dietary Fats co-treated with Dietary Sucrose] results in increased detection of glucose, in Plasma (PMID 22648174)
- [[Dietary Sucrose co-treated with lard] affects glycerophospholipid metabolic process] which results in decreased abundance of Phosphatidylcholines, in Serum (PMID 32581811)
- [[Dietary Sucrose co-treated with lard] affects glycerophospholipid metabolic process] which results in increased abundance of glycerophosphoethanolamine, in Serum (PMID 32581811)
- [[Dietary Sucrose co-treated with lard] affects glycerophospholipid metabolic process] which results in increased abundance of phosphatidylethanolamine, in Serum (PMID 32581811)
- nuciferine inhibits the reaction [[[Dietary Sucrose co-treated with lard] affects glycerophospholipid metabolic process] which results in decreased abundance of Phosphatidylcholines], in Serum (PMID 32581811)
- [[Dietary Sucrose co-treated with lard] affects linoleic acid metabolic process] which results in decreased abundance of 8,11,14-Eicosatrienoic Acid, in Serum (PMID 32581811)
- [[Dietary Sucrose co-treated with lard] affects linoleic acid metabolic process] which results in decreased abundance of 9,11-linoleic acid, in Serum (PMID 32581811)
- nuciferine inhibits the reaction [[[Dietary Sucrose co-treated with lard] affects linoleic acid metabolic process] which results in decreased abundance of 8,11,14-Eicosatrienoic Acid], in Serum (PMID 32581811)
- nuciferine inhibits the reaction [[[Dietary Sucrose co-treated with lard] affects linoleic acid metabolic process] which results in decreased abundance of 9,11-linoleic acid], in Serum (PMID 32581811)
- Acetylcysteine inhibits the reaction [Dietary Sucrose results in decreased lipid catabolic process] (PMID 16814277)
- Acetylcysteine inhibits the reaction [Dietary Sucrose results in decreased lipid catabolic process], in Heart (PMID 18996201)
- [Copper deficiency co-treated with Dietary Sucrose] results in increased lipid catabolic process, in Liver (PMID 26033743)
- [Copper deficiency co-treated with Dietary Sucrose] results in increased lipid catabolic process, in Serum (PMID 26033743)
- Dietary Sucrose results in decreased lipid catabolic process (PMID 16814277)
- Dietary Sucrose results in decreased lipid catabolic process, in Heart (PMID 18996201)
- [Dietary Sucrose co-treated with Dietary Fats] results in decreased locomotory behavior (PMID 30629985)
- [Dietary Sucrose co-treated with Dietary Fats] results in decreased maintenance of synapse structure, in Hippocampus (PMID 30629985)
- [[Dietary Sucrose co-treated with lard] affects metabolic process] which results in decreased abundance of Eicosapentaenoic Acid, in Serum (PMID 32581811)
- [[Dietary Sucrose co-treated with lard] affects metabolic process] which results in increased abundance of 12-Hydroxy-5,8,10,14-eicosatetraenoic Acid, in Serum (PMID 32581811)
- [[Dietary Sucrose co-treated with lard] affects metabolic process] which results in increased abundance of 2-hydroxycinnamic acid, in Serum (PMID 32581811)
- [[Dietary Sucrose co-treated with lard] affects metabolic process] which results in increased abundance of alpha-nicotyrine, in Serum (PMID 32581811)
- [[Dietary Sucrose co-treated with lard] affects metabolic process] which results in increased abundance of cinnamic acid, in Serum (PMID 32581811)
- [[Dietary Sucrose co-treated with lard] affects metabolic process] which results in increased abundance of Isoleucine, in Serum (PMID 32581811)
- [[Dietary Sucrose co-treated with lard] affects metabolic process] which results in increased abundance of lacto-N-neotetraose, in Serum (PMID 32581811)
- [[Dietary Sucrose co-treated with lard] affects metabolic process] which results in increased abundance of Leucine, in Serum (PMID 32581811)
- [[Dietary Sucrose co-treated with lard] affects metabolic process] which results in increased abundance of Tryptophan, in Serum (PMID 32581811)
- [[Dietary Sucrose co-treated with lard] affects metabolic process] which results in increased abundance of Valine, in Serum (PMID 32581811)
- nuciferine inhibits the reaction [[[Dietary Sucrose co-treated with lard] affects metabolic process] which results in decreased abundance of Eicosapentaenoic Acid], in Serum (PMID 32581811)
- nuciferine inhibits the reaction [[[Dietary Sucrose co-treated with lard] affects metabolic process] which results in increased abundance of 12-Hydroxy-5,8,10,14-eicosatetraenoic Acid], in Serum (PMID 32581811)
- nuciferine inhibits the reaction [[[Dietary Sucrose co-treated with lard] affects metabolic process] which results in increased abundance of 2-hydroxycinnamic acid], in Serum (PMID 32581811)
- nuciferine inhibits the reaction [[[Dietary Sucrose co-treated with lard] affects metabolic process] which results in increased abundance of alpha-nicotyrine], in Serum (PMID 32581811)
- nuciferine inhibits the reaction [[[Dietary Sucrose co-treated with lard] affects metabolic process] which results in increased abundance of cinnamic acid], in Serum (PMID 32581811)
- nuciferine inhibits the reaction [[[Dietary Sucrose co-treated with lard] affects metabolic process] which results in increased abundance of Isoleucine], in Serum (PMID 32581811)
- nuciferine inhibits the reaction [[[Dietary Sucrose co-treated with lard] affects metabolic process] which results in increased abundance of lacto-N-neotetraose], in Serum (PMID 32581811)
- nuciferine inhibits the reaction [[[Dietary Sucrose co-treated with lard] affects metabolic process] which results in increased abundance of Leucine], in Serum (PMID 32581811)
- nuciferine inhibits the reaction [[[Dietary Sucrose co-treated with lard] affects metabolic process] which results in increased abundance of Tryptophan], in Serum (PMID 32581811)
- nuciferine inhibits the reaction [[[Dietary Sucrose co-treated with lard] affects metabolic process] which results in increased abundance of Valine], in Serum (PMID 32581811)
- Copper inhibits the reaction [[Dietary Sucrose co-treated with Copper deficiency] results in decreased mitochondrial electron transport, cytochrome c to oxygen], in Islets of Langerhans, Cells, Cultured (PMID 24425765)
- Copper inhibits the reaction [[Dietary Sucrose co-treated with Copper deficiency] results in decreased mitochondrial electron transport, cytochrome c to oxygen], in Islets of Langerhans (PMID 23512809)
- [Dietary Sucrose co-treated with Copper deficiency] results in decreased mitochondrial electron transport, cytochrome c to oxygen, in Islets of Langerhans, Cells, Cultured (PMID 24425765)
- [Dietary Sucrose co-treated with Copper deficiency] results in decreased mitochondrial electron transport, cytochrome c to oxygen, in Islets of Langerhans (PMID 23512809)
- [Dietary Sucrose co-treated with Dietary Fats] results in increased negative regulation of mitochondrion organization, in Hippocampus (PMID 30629985)
- [Dietary Sucrose co-treated with lard] results in increased positive regulation of glutathione peroxidase activity, in Liver (PMID 32581811)
- nuciferine inhibits the reaction [[Dietary Sucrose co-treated with lard] results in increased positive regulation of glutathione peroxidase activity], in Liver (PMID 32581811)
- Copper inhibits the reaction [[Dietary Sucrose co-treated with Copper deficiency] results in decreased positive regulation of insulin secretion involved in cellular response to glucose stimulus], in Islets of Langerhans, Cells, Cultured (PMID 24425765)
- Copper inhibits the reaction [[Dietary Sucrose co-treated with Copper deficiency] results in decreased positive regulation of insulin secretion involved in cellular response to glucose stimulus], in Insulin-Secreting Cells (PMID 23512809)
- [Dietary Sucrose co-treated with Copper deficiency] results in decreased positive regulation of insulin secretion involved in cellular response to glucose stimulus, in Islets of Langerhans, Cells, Cultured (PMID 24425765)
- [Dietary Sucrose co-treated with Copper deficiency] results in decreased positive regulation of insulin secretion involved in cellular response to glucose stimulus, in Insulin-Secreting Cells (PMID 23512809)
- Copper inhibits the reaction [[Dietary Sucrose co-treated with Copper deficiency] results in increased positive regulation of macrophage activation], in Pancreas, Exocrine (PMID 23512809)
- [Dietary Sucrose co-treated with Copper deficiency] results in increased positive regulation of macrophage activation, in Pancreas, Exocrine (PMID 23512809)
- Copper inhibits the reaction [[Dietary Sucrose co-treated with Copper deficiency] results in increased positive regulation of macrophage chemotaxis], in Pancreas, Exocrine (PMID 23512809)
- [Dietary Sucrose co-treated with Copper deficiency] results in increased positive regulation of macrophage chemotaxis, in Pancreas, Exocrine (PMID 23512809)
- [Dietary Sucrose co-treated with lard] results in increased positive regulation of superoxide dismutase activity, in Liver (PMID 32581811)
- nuciferine inhibits the reaction [[Dietary Sucrose co-treated with lard] results in increased positive regulation of superoxide dismutase activity], in Liver (PMID 32581811)
- Acarbose inhibits the reaction [[Dietary Sucrose co-treated with Sodium Chloride, Dietary] results in decreased positive regulation of urine volume], in Cardiovascular System (PMID 9313782)
- [Dietary Sucrose co-treated with Sodium Chloride, Dietary] results in decreased positive regulation of urine volume, in Cardiovascular System (PMID 9313782)
- [[Dietary Sucrose co-treated with lard] affects proline metabolic process] which results in increased abundance of Proline, in Serum (PMID 32581811)
- nuciferine inhibits the reaction [[[Dietary Sucrose co-treated with lard] affects proline metabolic process] which results in increased abundance of Proline], in Serum (PMID 32581811)
- Acarbose inhibits the reaction [[Dietary Sucrose co-treated with Sodium Chloride, Dietary] results in increased regulation of blood pressure], in Cardiovascular System (PMID 9313782)
- [Dietary Sucrose co-treated with Sodium Chloride, Dietary] results in increased regulation of blood pressure, in Cardiovascular System (PMID 9313782)
- [[Dietary Sucrose co-treated with lard] affects regulation of lipid metabolic process] which results in increased abundance of Cholesterol, in Serum (PMID 32581811)
- [[Dietary Sucrose co-treated with lard] affects regulation of lipid metabolic process] which results in increased abundance of Cholesterol, LDL, in Serum (PMID 32581811)
- [[Dietary Sucrose co-treated with lard] affects regulation of lipid metabolic process] which results in increased abundance of Triglycerides, in Serum (PMID 32581811)
- nuciferine inhibits the reaction [[[Dietary Sucrose co-treated with lard] affects regulation of lipid metabolic process] which results in increased abundance of Cholesterol], in Serum (PMID 32581811)
- nuciferine inhibits the reaction [[[Dietary Sucrose co-treated with lard] affects regulation of lipid metabolic process] which results in increased abundance of Cholesterol, LDL], in Serum (PMID 32581811)
- nuciferine inhibits the reaction [[[Dietary Sucrose co-treated with lard] affects regulation of lipid metabolic process] which results in increased abundance of Triglycerides], in Serum (PMID 32581811)
- Acarbose inhibits the reaction [[Dietary Sucrose co-treated with Sodium Chloride, Dietary] results in decreased renal sodium excretion], in Cardiovascular System (PMID 9313782)
- [Dietary Sucrose co-treated with Sodium Chloride, Dietary] results in decreased renal sodium excretion, in Cardiovascular System (PMID 9313782)
- Acetylcysteine inhibits the reaction [Dietary Sucrose results in increased response to oxidative stress] (PMID 16814277)
- Acetylcysteine inhibits the reaction [Dietary Sucrose results in increased response to oxidative stress], in Heart (PMID 18996201)
- [[Dietary Sucrose co-treated with lard] affects response to oxidative stress] which results in increased abundance of Malondialdehyde, in Liver (PMID 32581811)
- Dietary Sucrose results in increased response to oxidative stress (PMID 16814277)
- Dietary Sucrose results in increased response to oxidative stress, in Heart (PMID 18996201)
- nuciferine inhibits the reaction [[[Dietary Sucrose co-treated with lard] affects response to oxidative stress] which results in increased abundance of Malondialdehyde], in Liver (PMID 32581811)
- [Choline co-treated with Betaine co-treated with Vitamin B 12 co-treated with Folic Acid] inhibits the reaction [[Dietary Fats co-treated with Dietary Sucrose] results in increased triglyceride biosynthetic process], in Liver (PMID 22648174)
- [Dietary Fats co-treated with Dietary Sucrose] results in increased triglyceride biosynthetic process, in Liver (PMID 22648174)
